Compound: 2-Maleylacetate
KEGG compound C02222
Also called: 4-Oxohex-2-enedioate; Maleylacetate

Properties:
* Formula: C6H6O5
* Exact mass: 158.0215
* Mol weight: 158.11

Reactions:
* 3-Oxoadipate + NAD+ <=> 2-Maleylacetate + NADH + H+ (R02988, EC 1.3.1.32)
* 3-Oxoadipate + NADP+ <=> 2-Maleylacetate + NADPH + H+ (R02989, EC 1.3.1.32)
* Benzene-1,2,4-triol + Oxygen <=> 2-Maleylacetate (R03891, EC 1.13.11.37)
* 2-Maleylacetate <=> 3-Hydroxy-cis,cis-muconate (R03892)
* cis-4-Carboxymethylenebut-2-en-4-olide + H2O <=> 2-Maleylacetate (R03893, EC 3.1.1.45)
* cis,cis-4-Hydroxymuconic semialdehyde + NAD+ + H2O <=> 2-Maleylacetate + NADH + H+ (R05236, EC 1.2.1.61)
* 2-Chloromaleylacetate + NADH <=> 2-Maleylacetate + NAD+ + Cl- (R05355, EC 1.3.1.32)
* 4-Sulfolactone + H2O <=> HSO3- + 2-Maleylacetate + H+ (R05420, EC 3.1.1.92)
* trans-4-Carboxymethylenebut-2-en-4-olide + H2O <=> 2-Maleylacetate (R06838, EC 3.1.1.45)
* 2-Bromomaleylacetate + NADH + H+ <=> 2-Maleylacetate + NAD+ + Bromide (R07781, EC 1.3.1.32)
* 5-Fluoromuconolactone + H2O <=> 2-Maleylacetate + Hydrofluoric acid (R08120, EC 3.1.1.45)
* 4-Fluoromuconolactone + H2O <=> 2-Maleylacetate + Hydrofluoric acid (R08121, EC 3.1.1.45)

Pathways:
* Chlorocyclohexane and chlorobenzene degradation (map00361)
* Benzoate degradation (map00362)
* Fluorobenzoate degradation (map00364)
* Aminobenzoate degradation (map00627)
* Metabolic pathways (map01100)
* Microbial metabolism in diverse environments (map01120)
* Degradation of aromatic compounds (map01220)

Cross-references:
* CAS: 24740-88-3
* PubChem: 5287
* ChEBI: 1184 16468
* KNApSAcK: C00013593
* J-GLOBAL: J847.097I
